Galactose-6-phosphate isomerase subunit LacA (gene LACA, UniProt Q4L874, HMDBP12420)

Organism: Staphylococcus haemolyticus JCSC1435
EC: 5.3.1.26
Domains: LacAB_rpiB (PF02502)

Pathways
D-galactose 6-phosphate degradation; Galactose metabolism (map00052)

Gene Ontology
Biological process: lactose catabolic process via tagatose-6-phosphate; galactose catabolic process
Molecular function: galactose-6-phosphate isomerase activity

References
PMID 16237012